Pathway figure: Mechanisms of crosstalk between microglia and astrocytes
Paper: Microglia-astrocyte crosstalk following ischemic stroke. Shangsong Yang, et al. Mol Brain. 2025;18(NA). PMC12487042, F3
Automatic matches of the figure's words to Homo sapiens gene names (unchecked): PANX1, ORM2, AQP4

Caption: The mechanisms of crosstalk between microglia and astrocytes. 1) LPS activates microglia and produces PGE2 through the iNOS-NO pathway. PGE2 acts on the EP1 receptor, and the activation of the EP1 receptor causes the endoplasmic reticulum to release Ca2+, increasing intracellular Ca2+ levels. The increased Ca2+ then acts on the PanX1 channel, causing ATP to be released from microglia. ATP, in turn, acts on the P2Y1R, further increasing the Ca2+ concentration in microglia. 2) LPS can promote the release of TNF-β by astrocytes. TNF-β can inhibit the production of NO in microglia and suppress the P2Y1R. 3) LPS can promote the generation of IL-10 in microglia. IL-10 can act on astrocytes and promote the production of TGF-β. 4) Microglia secrete IL-1α, which acts on astrocytes, increasing the expression of AQP4 on their surface. 5) Microglia can release IL-1β, which inhibits astrocytes from taking up glutamate. IL-1β can also inhibit the Rho-Rock pathway in astrocytes. 6) ORM-2 released by astrocytes inhibits microglia activity and suppresses the release of TNF-α and IL-1β from microglia. Astrocytes promote the release of HO-1 in microglia. 7) Activated microglia secret IL-1α, TNF-α and C1q to induce astrocytes. Note: PGE2: Prostaglandin E 2; P2Y1: P2Y purinoceptor 1; AQP4: Aquaporin 4; ORM-2: Orosomucoid-2; HO-1: Heme Oxygenase-1 Note: PGE2: Prostaglandin E 2; P2Y1: P2Y purinoceptor 1; AQP4: Aquaporin 4; ORM-2: Orosomucoid-2; HO-1: Heme Oxygenase-1
